# CORO1C
Type: protein
Organism: Homo sapiens
Identifier: Q9ULV4
Protein name: Coronin-1C

Curated causal relations that act on it:
- CSNK2A1 (Casein kinase II subunit alpha) up-regulates CORO1C by phosphorylation at Ser463 (CNQDERIsKLEQQMA).
  Evidence (PMID 22355754; Homo sapiens): We demonstrate that crn2 is a binding partner and substrate of protein kinase ck2, which phosphorylates crn2 at s463 in its c-terminal coiled coil domain
- F2R (Proteinase-activated receptor 1) increases the expression of CORO1C by transcriptional regulation (indirect).
  Evidence (PMID 21072196; Homo sapiens, HEK-293 cell): Both PAR2 and PAR1 activation resulted in up-regulated expression of several genes (CD44, FOSL1, TNFRSF12A, RAB3A, COPEB, CORO1C, THBS1, SDC4) known to be important in cancer.
- F2RL1 (Proteinase-activated receptor 2) increases the expression of CORO1C by transcriptional regulation (indirect).
  Evidence (PMID 21072196; Homo sapiens, HEK-293 cell): Both PAR2 and PAR1 activation resulted in up-regulated expression of several genes (CD44, FOSL1, TNFRSF12A, RAB3A, COPEB, CORO1C, THBS1, SDC4) known to be important in cancer.